LRRC4B: pathway-derived functional interactions
Reactome functional interaction network. Organism: Homo sapiens.

LRRC4B is functionally linked, without direction, to [same complex, shared input] PTPRD, PTPRF, PTPRS.